Organism: Homo sapiens

Ligands in cell-cell communication lists:
- GPI (Glucose-6-phosphate isomerase): listed by Baccin 2019 (via LIANA), CellTalkDB, Cellinker (via LIANA), ConnectomeDB2025, EMBRACE (via LIANA), HPMR (via LIANA), ICELLNET v2, LIANA consensus, LRdb, NicheNet v1, NicheNet v2, OmniPath ligrecextra, Qiao 2014, Ramilowski 2015, connectomeDB2020, iTALK; secreted ligand; literature supported; stimulation; PMID 12527360, 16563432
- HSP90B1 (Endoplasmin): listed by NicheNet v1; predicted

Receptor: AMFR
Protein name: E3 ubiquitin-protein ligase AMFR